A compound

[Properties]
  Formula: C24H32O4
  Exact mass: 384.2301
  Mol weight: 384.51

[Classification]
  Compounds with biological roles > Steroids > 24-Carbon atoms > Bufanolide derivatives

This compound is Scillarenin.
KEGG compound C19643
Also called: 3beta,14-Dihydroxy-14beta-bufa-4,20,22-trienolide

[Cross-references]
  CAS: 465-22-5
  PubChem: 135626115
  KNApSAcK: C00033368
